MNXR165156: reaction in the MetaNetX namespace

Reaction: dipicolinate (MNXM5133) = 2,3-dihydroxypicolinate (MNXM819562)
Not balanced or not checked.

The same reaction in each source database:
- MetaCyc RXN-20925: dipicolinate => 2,3-dihydroxypicolinate
